# TLR7 gain-of-function mutation
KEGG variant 51284v2, Homo sapiens
Type: Gain of function
Gene: TLR7  toll-like receptor 7 precursor

## Variations
- mutations; OmimVar: 300365

## Networks
- TLR signaling (nt06517)

## Diseases
- Systemic lupus erythematosus (H00080)

## References
- Brown GJ et al. TLR7 gain-of-function genetic variation causes human lupus. Nature 605:349-356 (2022) doi:10.1038/s41586-022-04642-z
- Satterthwaite AB. TLR7 Signaling in Lupus B Cells: New Insights into Synergizing Factors and Downstream Signals. Curr Rheumatol Rep 23:80 (2021) doi:10.1007/s11926-021-01047-1
